MNXR167655: reaction in the MetaNetX namespace

Reaction: 2 Fe(II)-[cytochrome b5] (MNXM1090125) + (11Z,14Z,17Z)-eicosatrienoyl-CoA (MNXM1363913) + O2 (MNXM735438) = 2 Fe(III)-[cytochrome b5] (MNXM1090126) + (8Z,11Z,14Z,17Z)-eicosatetraenoyl-CoA (MNXM1104574) + 2 H2O (WATER)
Not balanced or not checked.

The same reaction in each source database:
- Rhea 39571: (11Z,14Z,17Z)-eicosatrienoyl-CoA + 2 Fe(II)-[cytochrome b5] + O2 + 2 H(+) = (8Z,11Z,14Z,17Z)-eicosatetraenoyl-CoA + 2 Fe(III)-[cytochrome b5] + 2 H2O
